Pathway: malonyl-CoA biosynthesis
Organism: Staphylococcus aureus (strain USA300 / TCH1516)

Class: Lipid metabolism

Sub-pathway: malonyl-CoA from acetyl-CoA
Step 1 of 1: Acetyl-coenzyme A carboxylase carboxyl transferase subunit alpha, gene accA (USA300HOU_1686), UniProt A8Z2L5, EC 2.1.3.15
  N(6)-carboxybiotinyl-L-lysyl-[protein] + acetyl-CoA = N(6)-biotinyl-L-lysyl-[protein] + malonyl-CoA [RHEA:54728]
  Location: Cytoplasm
  Evidence for the pathway: by sequence model
Step 1 of 1: Acetyl-coenzyme A carboxylase carboxyl transferase subunit beta, gene accD (USA300HOU_1687), UniProt A8Z2L6, EC 2.1.3.15
  N(6)-carboxybiotinyl-L-lysyl-[protein] + acetyl-CoA = N(6)-biotinyl-L-lysyl-[protein] + malonyl-CoA [RHEA:54728]
  Cofactors: Zn(2+)
  Location: Cytoplasm
  Evidence for the pathway: by sequence model
